Operon: ung
Organism: Escherichia coli K-12 MG1655
Source: RegulonDB 14.5
Location: 2716754-2717443, forward strand
Promoter sequences: the transcription start is the capital letter

Genes in order:
1. ung (b2580): uracil-DNA glycosylase

Transcription units:
- ung, from promoter ungp, start -16 from ung, sequence taaaaaatgagcatgattttgttctgtagaaagaagcagttaagctaggcggattgaagaTtcgcaggagagcgagatggc; repressed by CpxR-phosphorylated. Weak evidence, PMID 2836397.
